EC 2.7.1.86: NADH kinase (BRENDA) (part 2 of 2)
Reaction: ATP + NADH = ADP + NADPH

Protein in Aspergillus nidulans: studied in [Panagiotou 2008a]
Natural substrates and products in Aspergillus nidulans: ATP + NAD+ -> ADP + NADP+ [Panagiotou 2008a]
Substrates and products in Aspergillus nidulans: ATP + NAD+ -> ADP + NADP+ (phenotypic effects during overexpression analyzed by simulation of major metabolic fluxes) [Panagiotou 2008a]
Specific activity in Aspergillus nidulans: gene encoding NADH kinase identified, overexpression using constitutive promoter, physiologcal effects in combination with different aeration rates in glucose batch fermentation, metabolite profiling, relative amounts of intracellular amino and non-amino organic acids compared, enzyme activity significantly correlated with growth activity [Panagiotou 2008a]
Molecular weight in Aspergillus nidulans: 49000 Da (predicted) [Panagiotou 2008a]
Cloning in Aspergillus nidulans: overexpressed in Aspergillus AR1 derived from the natural isolate A4, pTr04 expression vector [Panagiotou 2008a]
Names used in Aspergillus nidulans: NADH kinase [Panagiotou 2008a]

Protein in Vigna luteola: NADHK (J9Z3N7) [Joshi 2020]
Natural substrates and products in Vigna luteola: ATP + NADH -> ADP + NADPH (the cytoplasmic NADH kinase is a primary source of the cytosolic NADPH) [Joshi 2020]
Substrates and products in Vigna luteola: ATP + NADH -> ADP + NADPH [Joshi 2020]
Function in Vigna luteola: physiological function (the enzyme might have a role in waterlogging tolerance in legumes) [Joshi 2020]
Expression in Vigna luteola: up-regulated (transcript level is upregulated in response to waterlogging) [Joshi 2020]
Localisation in Vigna luteola: cytoplasm [Joshi 2020]
Source tissue in Vigna luteola: root [Joshi 2020]

Protein in Vigna radiata var. radiata: LOC106756461 (A0A1S3TKV1) [Joshi 2020]
Natural substrates and products in Vigna radiata var. radiata: ATP + NADH -> ADP + NADPH (the cytoplasmic NADH kinase is a primary source of the cytosolic NADPH) [Joshi 2020]
Substrates and products in Vigna radiata var. radiata: ATP + NADH -> ADP + NADPH [Joshi 2020]
Function in Vigna radiata var. radiata: physiological function (the enzyme might have a role in waterlogging tolerance in legumes) [Joshi 2020]
Expression in Vigna radiata var. radiata: up-regulated (transcript level is upregulated in response to waterlogging) [Joshi 2020]
Localisation in Vigna radiata var. radiata: cytoplasm [Joshi 2020]
Source tissue in Vigna radiata var. radiata: root [Joshi 2020]

Protein in Saccharomyces cerevisiae X2181-1A: studied in [Iwahashi 1989a, Iwahashi 1989b, Iwahashi 1989c]
Substrates and products in Saccharomyces cerevisiae X2181-1A: ATP + NADH -> ADP + NADPH [Iwahashi 1989a, Iwahashi 1989b]; ATP + NADH -> ADP + NADPH (specific for NADH) [Iwahashi 1989c]; ATP + NADH -> ADP + NADPH (NAD+ completely ineffective) [Iwahashi 1989c]

Protein in Saccharomyces cerevisiae ATCC 204508: YEF1 (P32622), POS5 (Q06892) [Li 2018]; POS5 (Q06892) [Hong 2016]
Natural substrates and products in Saccharomyces cerevisiae ATCC 204508: ATP + NADH -> ADP + NADPH [Hong 2016]
Substrates and products in Saccharomyces cerevisiae ATCC 204508: ATP + NADH -> ADP + NADPH [Li 2018]

Protein in Mycobacterium tuberculosis H37Rv: studied in [Mori 2005]
Substrates and products in Mycobacterium tuberculosis H37Rv: ATP + NADH -> ADP + NADPH [Mori 2005]; tetrapolyphosphate + NADH -> tripolyphosphate + NADPH [Mori 2005]

Protein in Aspergillus nidulans CBS 513.88 / FGSC A1513: studied in [Panagiotou 2008a]
Natural substrates and products in Aspergillus nidulans CBS 513.88 / FGSC A1513: ATP + NAD+ -> ADP + NADP+ [Panagiotou 2008a]
Substrates and products in Aspergillus nidulans CBS 513.88 / FGSC A1513: ATP + NAD+ -> ADP + NADP+ (phenotypic effects during overexpression analyzed by simulation of major metabolic fluxes) [Panagiotou 2008a]

Protein in Fusarium oxysporum F3: studied in [Panagiotou 2008b]
Substrates and products in Fusarium oxysporum F3: ATP + NADH -> ADP + NADPH (uses NADH as the preferred diphosphonicotinamide nucleotide donor) [Panagiotou 2008b]; the purified enzyme presents almost no activity against NAD+ [Panagiotou 2008b]

Protein in Saccharomyces cerevisiae YPH925: studied in [Stuart 2009]
Substrates and products in Saccharomyces cerevisiae YPH925: ATP + NADH -> ADP + NADPH [Stuart 2009]

Protein in Saccharomyces cerevisiae BY4742: studied in [Shi 2011]
Substrates and products in Saccharomyces cerevisiae BY4742: ATP + NADH -> ADP + NADPH [Shi 2011]

Protein in Saccharomyces cerevisiae CEN.PK2-1D: studied in [Lee 2013a]
Substrates and products in Saccharomyces cerevisiae CEN.PK2-1D: ATP + NADH -> ADP + NADPH [Lee 2013a]

Protein in Saccharomyces cerevisiae BY4741: studied in [Pain 2010]
Substrates and products in Saccharomyces cerevisiae BY4741: ATP + NADH -> ADP + NADPH [Pain 2010]

References:
[Iwahashi 1989a] Iwahashi, Y.; Nakamura, T. Localization of the NADH kinase in the inner membrane of yeast mitochondria (1989), J. Biochem., 105, 916-921.
[Iwahashi 1989b] Iwahashi, Y.; Nakamura, T. Orientation and reactivity of NADH kinase in proteoliposomes (1989), J. Biochem., 105, 922-926.
[Iwahashi 1989c] Iwahashi, Y.; Hitoshio, A.; Tajima, N.; Nakamura, T. Characterization of NADH kinase from Saccharomyces cerevisiae (1989), J. Biochem., 105, 588-593.
[Mori 2005] Mori, S.; Kawai, S.; Shi, F.; Mikami, B.; Murata, K. Molecular conversion of NAD Kinase to NADH kinase through single amino acid residue substitution (2005), J. Biol. Chem., 280, 24104-24112.
[Panagiotou 2008a] Panagiotou, G.; Grotkjaer, T.; Hofmann, G.; Bapat, P.M.; Olsson, L. Overexpression of a novel endogenous NADH kinase in Aspergillus nidulans enhances growth (2008), Metab. Eng., 11, 31-39.
[Stuart 2009] Stuart, G.R.; Humble, M.M.; Strand, M.K.; Copeland, W.C. Transcriptional response to mitochondrial NADH kinase deficiency in Saccharomyces cerevisiae (2009), Mitochondrion, 9, 211-221.
[Panagiotou 2008b] Panagiotou, G.; Papadakis, M.; Topakas, E.; Olsson, L.; Christakopoulos, P. Identification of NADH kinase activity in filamentous fungi and structural modelling of the novel enzyme from Fusarium oxysporum (2008), Process Biochem., 43, 1114-1120.
[Shi 2011] Shi, F.; Li, Z.; Sun, M.; Li, Y. Role of mitochondrial NADH kinase and NADPH supply in the respiratory chain activity of Saccharomyces cerevisiae (2011), Acta Biochim. Biophys. Sin., 43, 989-995.
[Lee 2013a] Lee, W.H.; Kim, J.W.; Park, E.H.; Han, N.S.; Kim, M.D.; Seo, J.H. Effects of NADH kinase on NADPH-dependent biotransformation processes in Escherichia coli (2013), Appl. Microbiol. Biotechnol., 97, 1561-1569.
[Pain 2010] Pain, J.; Balamurali, M.M.; Dancis, A.; Pain, D. Mitochondrial NADH kinase, Pos5p, is required for efficient iron-sulfur cluster biogenesis in Saccharomyces cerevisiae (2010), J. Biol. Chem., 285, 39409-39424.
[Li 2018] Li, B.; Wang, X.; Tai, L.; Ma, T.; Shalmani, A.; Liu, W.; Li, W.; Chen, K. NAD kinases Metabolic targets controlling redox co-enzymes and reducing power partitioning in plant stress and development (2018), Front. Plant Sci., 9, 379 .
[Hong 2016] Hong, P.H.; Zhang, J.; Liu, X.J.; Tan, T.W.; Li, Z.J. Effect of NADH kinase on poly-3-hydroxybutyrate production by recombinant Escherichia coli (2016), J. Biosci. Bioeng., 122, 685-688 .
[Joshi 2020] Joshi, R.; Bhattacharya, P.; Sairam, R.; Sathee, L.; Chinnusamy, V. Identification and characterization of NADH kinase-3 from a stress-tolerant wild mung bean species (Vigna luteola (Jacq.) Benth.) with a possible role in waterlogging tolerance (2020), Plant Mol. Biol. Rep., 38, 137-150 .